LNPEP: pathway-derived functional interactions
Reactome functional interaction network. Organism: Homo sapiens.

LNPEP acts on [activation] RAB10, RAB13, RAB14, RAB8A.
LNPEP is acted on by [activation, same complex, shared input] SFN, VAMP2, YWHAB, YWHAE, YWHAG, YWHAH, YWHAQ, YWHAZ.
LNPEP is acted on by [activation] CALM3, PRKCI, PRKCZ, RHOQ, STX4, STXBP4, TRIP10.
LNPEP is acted on by [catalysis] AKT1, AKT2.
LNPEP is functionally linked, without direction, to [activation, inhibition, same complex] TBC1D4.
LNPEP is functionally linked, without direction, to [same complex] B2M, HLA-A, HLA-B, HLA-C, HLA-E, HLA-F, HLA-G, HLA-H, SLC2A4.
LNPEP is functionally linked, without direction, to [same reaction] TBC1D1.
LNPEP is inhibited by (-) [inhibition] ASIP.